# 3-phenylpropionate dioxygenase system

Organism: Escherichia coli K-12

## Subunits
3-phenylpropionate/cinnamic acid dioxygenase ferredoxin subunit (hcaC, UniProt P0ABW0). Involved in oxidoreductase activity. Part of the multicomponent 3-phenylpropionate dioxygenase, that converts 3-phenylpropionic acid (PP) and cinnamic acid (CI) into 3-phenylpropionate-dihydrodiol (PP- dihydrodiol) and cinnamic acid-dihydrodiol (CI-dihydrodiol), respectively. This protein seems to be a 2Fe-2S ferredoxin.
3-phenylpropionate/cinnamic acid dioxygenase ferredoxin--NAD(+) reductase component (hcaD, UniProt P77650), EC 1.18.1.3. Involved in oxidoreductase activity. Part of the multicomponent 3-phenylpropionate dioxygenase, that converts 3-phenylpropionic acid (PP) and cinnamic acid (CI) into 3-phenylpropionate-dihydrodiol (PP- dihydrodiol) and cinnamic acid-dihydrodiol (CI-dihydrodiol), respectively.
3-phenylpropionate/cinnamic acid dioxygenase subunit beta (hcaF, UniProt Q47140), EC 1.14.12.19. Involved in 3-phenylpropionate dioxygenase activity. Part of the multicomponent 3-phenylpropionate dioxygenase. Converts 3-phenylpropionic acid (PP) and cinnamic acid (CI) into 3-phenylpropionate-dihydrodiol (PP-dihydrodiol) and cinnamic acid-dihydrodiol (CI-dihydrodiol), respectively.
3-phenylpropionate/cinnamic acid dioxygenase subunit alpha (hcaE, UniProt P0ABR5), EC 1.14.12.19. Involved in iron ion binding. Part of the multicomponent 3-phenylpropionate dioxygenase. Converts 3-phenylpropionic acid (PP) and cinnamic acid (CI) into 3-phenylpropionate-dihydrodiol (PP-dihydrodiol) and cinnamic acid-dihydrodiol (CI-dihydrodiol), respectively.

## Reactions catalysed
trans-Cinnamic acid + Hydrogen Ion + Oxygen + NADH => cis-3-(3-Carboxyethenyl)-3,5-cyclohexadiene-1,2-diol + NAD
trans-Cinnamic acid + Hydrogen Ion + Oxygen + NADH => Cis-3-(3-carboxyethyl)-3,5-cyclohexadiene-1,2-diol + NAD